C9orf163 (chromosome 9 open reading frame 163)
Signalling relations curated in SPIKE. Organism: Homo sapiens.

Interacts with: LRRK1 (Y2H) [PMID 17145710, 17353931]; VDAC1 (Y2H) [PMID 17145710]